Emerging Targets in Type 2 Diabetes and Diabetic Complications
Emerging Targets in Type 2 Diabetes and Diabetic Complications. Sevgican Demir, et al. Adv Sci (Weinh). 2021 Sep;8(18):2100275. PMC8456215, F1

Canonical insulin signaling pathway. Binding of insulin to insulin receptor (IR) triggers phosphorylation of IRS, which in turn phosphorylates PI3K. Activated PI3K recruits PDK1 to the cell membrane. Akt is phosphorylated by PDK1 (on T308) and mTORC2 (on S473). Activated Akt targets a wide range of downstream targets including TSC2, GSK3β, and FoxO1 to regulate essential metabolic events. Insulin binding to its receptor also activates SHC adaptor proteins which target RAS and ERK to promote cell proliferation. Activated IR can also translocate to cell nucleus to induce the expression of genes that play role in lipid metabolism and protein synthesis. ECM, extracellular matrix.

Possible Homo sapiens genes, matched automatically to the figure's text: TSC1, PDK1, TSC2, GSK3B
Possible Mus musculus genes, matched automatically to the figure's text: ras, Tsc1, Pdk1, Tsc2, Gsk3b
